emamectin
Homo sapiens, Comparative Toxicogenomics Database, MeSH C443359

Emamectin results in decreased activity of protein:
- ABCB1, ABCC1 (PMID 25865432)

Interactions in context:
- emamectin inhibits the reaction [ABCB1 protein results in increased transport of bisbenzimide ethoxide trihydrochloride] (PMID 25865432)
- emamectin inhibits the reaction [ABCC1 protein results in increased transport of bisbenzimide ethoxide trihydrochloride] (PMID 25865432)
- emamectin inhibits the reaction [Chenodeoxycholic Acid promotes the reaction [NCOA2 protein modified form binds to NR1H4 protein]] (PMID 27773686)
- emamectin inhibits the reaction [Chenodeoxycholic Acid results in increased activity of NR1H4 protein] (PMID 25257666)
- emamectin inhibits the reaction [pregna-4,17-diene-3,16-dione results in decreased activity of NR1H4 protein] (PMID 25257666)

Effects on cell and tissue processes:
- emamectin results in increased positive regulation of cell death, in HEK293 Cells (PMID 25257666)
